Ywhaq: innate immunity interactions
Curated in InnateDB. Organism: Mus musculus.

- TSC1 interacts with Ywhaq (physical association). pull down, epithelial cell, cervical cancer cell line, PMID 12176984
- TSC2 interacts with Ywhaq (physical association). pull down, epithelial cell, cervical cancer cell line, PMID 12176984
- Ywhaq interacts with Sh3bp4 (physical association). two hybrid, PMID 19122209